MNXR160486: Formation of 1-Docosatetraenoyglycerophosphoethanolamine (22:4, Delta 7, 10, 13, 16) by Phospholipase A2

Reaction: phosphatidylethanolamine + H2O = R total 2 position + 1-Docosatetraenoyglycerophosphoethanolamine (22:4, Delta 7, 10, 13, 16)
Not balanced or not checked.

The same reaction in each source database:
- BiGG PE224_HSPLA2 (Formation of 1-Docosatetraenoyglycerophosphoethanolamine (22:4, Delta 7, 10, 13, 16) by Phospholipase A2): H+ + R total 2 position + 1-Docosatetraenoyglycerophosphoethanolamine (22:4, Delta 7, 10, 13, 16) = H2O H2O + Phosphatidylethanolamine (homo sapiens)
